2-(S-Glutathionyl)acetyl chloride + H2O <=> 2-S-Glutathionyl acetate
KEGG reaction R07097

Equation:
2-(S-Glutathionyl)acetyl chloride + H2O <=> 2-S-Glutathionyl acetate

Compounds:
  H2O (C00001, H2O)
  2-S-Glutathionyl acetate (C14862, C12H19N3O8S)
  2-(S-Glutathionyl)acetyl chloride (C14865, C12H18ClN3O7S)

Substrate-product pairs:
  2-S-Glutathionyl acetate / 2-(S-Glutathionyl)acetyl chloride (RC01731)

Pathways:
  Metabolism of xenobiotics by cytochrome P450 (map00980)

Comment:
  oxidoreduction
